PPIE (Homo sapiens): relations recorded in Comparative Toxicogenomics Database
Gene-to-gene relations here were derived automatically, often by joining two papers through a shared chemical. They need not mean that one gene acts on the other.

PPIE has its expression controlled by NOG [PMID 27188386].
PPIE is affected by 2-palmitoylglycerol [PMID 37199045]; 5-fluorouracil [PMID 16803524]; FR900359 [PMID 37730182]; Lactic Acid [PMID 30851411]; N(alpha)-methyl-L-tryptophan [PMID 31054353]; Yessotoxin [PMID 30679557]; antimycin A [PMID 33512557]; atrazine [PMID 22378314]; benzo[a]pyrene [PMID 27901495]; cisplatin [PMID 16803524]; cobalt dichloride [PMID 19376846]; deguelin [PMID 33512557]; dorsomorphin [PMID 27188386]; doxorubicin [PMID 29803840]; ivermectin [PMID 32959892]; methyl methanesulfonate [PMID 23649840]; ozone [PMID 35430440]; ribonucleotide; rotenone [PMID 33512557]; sodium arsenite [PMID 33939924]; tebufenpyrad [PMID 33512557]; temozolomide [PMID 31758290]; torkinib [PMID 30679557]; tunicamycin [PMID 22378314]; valproic acid [PMID 23179753, 25979313, 26272509, 27188386].
PPIE is in a complex with CAPRIN1.